coniferyl-aldehyde dehydrogenase
Rhea reaction RHEA:23964

Enzyme classification: EC 1.2.1.68, coniferyl-aldehyde dehydrogenase
Equation: (E)-coniferaldehyde + NADP(+) + H2O = (E)-ferulate + NADPH + 2 H(+)
Left side:
- (E)-coniferaldehyde [coniferyl aldehyde]: CHEBI:16547; formula C10H10O3, charge 0; SMILES COc1cc(/C=C/C=O)ccc1O
- NADP(+) [NADP(3−)]: CHEBI:58349; formula C21H25N7O17P3, charge -3; SMILES NC(=O)c1ccc[n+]([C@@H]2O[C@H](COP(=O)([O-])OP(=O)([O-])OC[C@H]3O[C@@H](n4cnc5c(N)ncnc54)[C@H](OP(=O)([O-])[O-])[C@@H]3O)[C@@H](O)[C@H]2O)c1
- H2O [water]: CHEBI:15377; formula H2O, charge 0; SMILES O
Right side:
- (E)-ferulate [trans-ferulate]: CHEBI:29749; formula C10H9O4, charge -1; SMILES COc1cc(/C=C/C(=O)[O-])ccc1O
- NADPH [NADPH(4−)]: CHEBI:57783; formula C21H26N7O17P3, charge -4; SMILES NC(=O)C1=CN([C@@H]2O[C@H](COP(=O)([O-])OP(=O)([O-])OC[C@H]3O[C@@H](n4cnc5c(N)ncnc54)[C@H](OP(=O)([O-])[O-])[C@@H]3O)[C@@H](O)[C@H]2O)C=CC1
- 2 x H(+) [hydron]: CHEBI:15378; formula H, charge 1; SMILES [H+]
Reaction SMILES (left to right): COC1=CC(/C=C/C=O)=CC=C1O.NC(=O)C1=CC=C[N+]([C@@H]2O[C@H](COP(=O)([O-])OP(=O)([O-])OC[C@H]3O[C@@H](N4C=NC5=C4N=CN=C5N)[C@H](OP(=O)([O-])[O-])[C@@H]3O)[C@@H](O)[C@H]2O)=C1.[H]O[H]>>COC1=C(O)C=CC(/C=C/C(=O)[O-])=C1.NC(=O)C1=CN([C@@H]2O[C@H](COP(=O)([O-])OP(=O)([O-])OC[C@H]3O[C@@H](N4C=NC5=C4N=CN=C5N)[C@H](OP(=O)([O-])[O-])[C@@H]3O)[C@@H](O)[C@H]2O)C=CC1.[H+].[H+]
Status: approved, chemically balanced.
Gene Ontology function: GO:0050269 coniferyl-aldehyde dehydrogenase [NAD(P)+] activity
Cross-references: MetaCyc RXN-1241; KEGG R05701
Specific form of: an aldehyde + NADP(+) + H2O = a carboxylate + NADPH + 2 H(+) (RHEA:11888)

Enzymes curated in Swiss-Prot (3 proteins, 3 organisms):
- Pseudomonas sp. (strain HR199 / DSM 7063): calB, Coniferyl aldehyde dehydrogenase (O86447; experimental; PMID:9721273)
- Caulobacter vibrioides (strain ATCC 19089 / CIP 103742 / CB 15) (Caulobacter crescentus): calB, Probable coniferyl aldehyde dehydrogenase (Q9A777)
- Pseudomonas aeruginosa (strain ATCC 15692 / DSM 22644 / CIP 104116 / JCM 14847 / LMG 12228 / 1C / PRS 101 / PAO1): calB, Probable coniferyl aldehyde dehydrogenase (Q9I6C8)

Literature: PMID:9721273
